chloroacetamide
Lumbricus terrestris, Comparative Toxicogenomics Database, MeSH C013874

Chloroacetamide results in increased expression of protein:
- HSPA8 (PMID 11599577)
